Organism: Homo sapiens

Regulation collected from pathway and interaction resources:
AR (Androgen receptor) regulates transcription of [this gene product] [HTRIdb; PMID 20610535]

Intercellular roles and location: intracellular, transmembrane

Target: TM4SF19
Identifier: Q96DZ7
Protein name: Transmembrane 4 L6 family member 19